Fpgt: innate immunity interactions
Curated in InnateDB. Organism: Mus musculus.

Irf8 interacts with Fpgt (physical association; Fpgt dna). chromatin immunoprecipitation array, macrophage, ascites, PMID 21731497